# CYP8B1 (7-alpha-hydroxycholest-4-en-3-one 12-alpha-hydroxylase, O02766), Oryctolagus cuniculus

Lipid metabolism enzyme curated in SwissLipids (SLP:000001318). Curated reactions: 1.

1. 7α-hydroxycholest-4-en-3-one + O2 + reduced [NADPH—hemoprotein reductase] => 7α,12α-dihydroxycholest-4-en-3-one + H+ + H2O + oxidized [NADPH—hemoprotein reductase] (RHEA:46753)